# FabR regulon

Organism: Haemophilus ducreyi 35000HP
Source: RegPrecise 3
Regulator type: Transcription factor
Regulation mode: repressor
Size: 2 genes in 2 operons
Method: comparative genomics reconstruction; positions are relative to the first gene's start codon

Regulated operons:
Operon fabA
  Site: AGCTAACAGTTGTTAGCT at -98 (score 5.1)
  fabA (HD0181): 3-hydroxydecanoyl-[acyl-carrier-protein] dehydratase (EC 4.2.1.60)
Operon fabB
  Site: AGCGAACAAGTGTAAGCT at -65 (score 6.3)
  fabB (HD0612): 3-oxoacyl-[acyl-carrier-protein] synthase, KASI (EC 2.3.1.41)

Biological process: Fatty acid biosynthesis
Effector: Unsaturated acyl-ACP; Unsaturated acyl-CoA
Regulator family: TetR
Regulator locus tag: HD0698
Regulog: FabR - Pasteurellales
